two-component sensor ColS probable two-component sensor (colS, PA4380)

Organism: Pseudomonas aeruginosa PAO1
Location: Cytoplasmic Membrane
General function: phosphorylation, signal transduction, cellular response to antibiotic
Specific function: phosphorelay sensor kinase activity, transferase activity, transferring phosphorus-containing groups, signal transducer activity